SUMOylation of ubiquitinylation proteins

Organism: Homo sapiens
Source: Reactome R-HSA-3232142

Parent pathway: SUMO E3 ligases SUMOylate target proteins

Several ubiquitin E3 ligases are regulated by SUMOylation (reviewed in Wilson and Heaton 2008). SUMOylation appears to be necessary for nuclear import of MDM2, the E3 ligase that ubiquitinylates TP53 (p53). SUMOylation of VHL abolishes its ubiquitin ligase activity. HERC2, RNF168, and BRCA1 are ubiquitin ligases that are SUMOylated during DNA damage response and repair.
References, PMID: 18282128

Steps (the source gives no order):

Reaction 1: Conjugation of SUMO1 to MDM2
RANBP2 of the nuclear pore complex SUMOylates MDM2 with SUMO1 at lysine-182 (Mayauchi et al. 2002). An unSUMOylatable mutant of MDM2 accumulates in the cytosol so SUMOylation may be part of the process of nuclear import of MDM2 (Miyauchi et al. 2002).
Inputs: MDM2 + SUMO1:C93-UBE2I
Outputs: UBE2I + monoSUMO1-K182-MDM2
Compartment: nucleoplasm
Enzyme or catalyst: Nuclear Pore Complex (NPC) [nuclear envelope], SUMO transferase activity (active unit: RANBP2)
Where:
  SUMO1:C93-UBE2I = complex of SUMO1-C93-UBE2I, UBE2I-G97-SUMO1
  SUMO1-C93-UBE2I: with S-(glycyl)-L-cysteine (Cys-Gly) at 93
  UBE2I-G97-SUMO1: with S-(glycyl)-L-cysteine (Cys-Gly) at 97
  monoSUMO1-K182-MDM2: with sumoylated lysine at 182
  Nuclear Pore Complex (NPC) = complex of 16 NUP210, 32 Nup107-160 complex, 32 Nup62 Complex, 32 Nup93 complex, 16 Tpr, 16 POM121, 32 Nup50, 8 Nup153, 8 AAAS(1-546), 8 Nup214, 48 RAE1, 8 NUP98, 16 Nup188, 8 RANBP2, 16 NUPL2 (NUP42), 32 NDC1, 32 Nup88, 16 SEH1L-2
  Nup107-160 complex = complex of Nup107, SEC13, NUP98-5, Nup37, Nup133, SEH1L-1, Nup85, Nup160, Nup43
  Nup62 Complex = complex of Nup62, Nup54, NUP58
  NUP58 = any of NUP58-1, NUP58-2
  Nup93 complex = complex of Nup93, NUP35, Nup205, Nup155
  POM121 = any of POM121, POM121C
  NUP98 = any of NUP98-4, NUP98-3
References, PMID: 12393906
Follows, from another pathway: Transfer of SUMO1 from E1 to UBE2I (UBC9) (in SUMO is transferred from E1 to E2 (UBE2I, UBC9))

Reaction 2: PIAS4 SUMOylates VHL with SUMO1
PIAS4 SUMOylates VHL at lysine-159, lysine-171, and possibly lysine-196 with SUMO1 (Cai et al. 2010, Chien et al. 2013). SUMOylation facilitates the oligomerization of VHL, abolishes the inhibitory function of VHL on HIF1A, and abolishes the tumor suppressor function of VHL by inactivating the ubiquitinylation activity of VHL.
Inputs: VHL + 3 SUMO1:C93-UBE2I
Outputs: 3 UBE2I + monoSUMO1-K159,171,196-VHL
Compartment: nucleoplasm
Enzyme or catalyst: PIAS4, SUMO transferase activity
Where:
  monoSUMO1-K159,171,196-VHL: with sumoylated lysine at 159, sumoylated lysine at 171, sumoylated lysine at 196
References, PMID: 20300531, 24002598
Follows, from another pathway: Transfer of SUMO1 from E1 to UBE2I (UBC9) (in SUMO is transferred from E1 to E2 (UBE2I, UBC9))

Reaction 3: Conjugation of SUMO1 to MDM2
PML TRIM27, PIAS1, and PIAS2-1 can each SUMOylate MDM2 with SUMO1 at lysine-182 (Miyauchi et al. 2002, Chu and Yang 2011). An unSUMOylatable mutant of MDM2 accumulates in the cytosol so SUMOylation may be part of the process of nuclear import of MDM2 (Miyauchi et al. 2002).
Inputs: MDM2 + SUMO1:C93-UBE2I
Outputs: UBE2I + monoSUMO1-K182-MDM2
Compartment: nucleoplasm
Enzyme or catalyst: PML,TRIM27,PIAS1,2-1, SUMO transferase activity
Where:
  PML,TRIM27,PIAS1,2-1 = any of PIAS1, PIAS2-1, PML, TRIM27
References, PMID: 12393906, 20972456
Follows, from another pathway: Transfer of SUMO1 from E1 to UBE2I (UBC9) (in SUMO is transferred from E1 to E2 (UBE2I, UBC9))

Genes (39): AAAS, MDM2, NDC1, NUP107, NUP133, NUP153, NUP155, NUP160, NUP188, NUP205, NUP210, NUP214, NUP35, NUP37, NUP42, NUP43, NUP50, NUP54, NUP58, NUP62, NUP85, NUP88, NUP93, NUP98, PIAS1, PIAS2, PIAS4, PML, POM121, POM121C, RAE1, RANBP2, SEC13, SEH1L, SUMO1, TPR, TRIM27, UBE2I, VHL